OTC (Homo sapiens): relations recorded in Recon X
These relations were computed from reaction records, so a cited paper may support only one of the underlying steps.

OTC catalyses a step that follows the step catalysed by AK5 [PMID 7061426, 7150652, 8717435, 10215863, 16906315]; ARG2 [PMID 893420, 3782067, 6372096, 8898077, 9144563, 9686347 and 5 more]; CMPK1 [PMID 7061426, 7150652, 8717435, 10462544, 11912132, 16906315]; COASY [PMID 175068, 2893372, 3886433, 4347313, 6372096, 7248316 and 2 more]; CPS1 [PMID 893420, 3782067, 6249820, 6372096, 7248316, 10347186 and 3 more]; MAN2C1 [PMID 7061426, 7150652, 8717435, 16906315]; NME1 [PMID 7061426, 7150652, 8717435, 16906315]; NME2 [PMID 7061426, 7150652, 8717435, 16906315]; NME3 [PMID 7061426, 7150652, 8717435, 16906315]; NME6 [PMID 7061426, 7150652, 8717435, 16906315]; OAT [PMID 1737786, 6372096, 6819292, 9514741, 11237854, 12538786]; SLC25A11 [PMID 6372096, 12538786, 14598172]; SLC25A15 [PMID 6372096, 10369256, 11237854, 12538786, 12807890, 12948741 and 1 more]; SLC25A2 [PMID 6372096, 10369256, 11237854, 12538786, 12807890, 12948741 and 1 more]; SLC2A1 [PMID 1701966, 2182619, 3103217, 3399500, 3839598, 7061426 and 8 more]; SLC2A2 [PMID 1701966, 2182619, 3103217, 3399500, 3839598, 7061426 and 8 more]; SLC2A3 [PMID 1701966, 2182619, 3103217, 3399500, 3839598, 7061426 and 8 more]; SLC5A9 [PMID 7061426, 7150652, 8717435, 12748858, 15607332, 16906315].
OTC catalyses a step that precedes the step catalysed by ACAD8 [PMID 7061426, 7150652, 8717435, 11768308, 16906315]; ACAD9 [PMID 7061426, 7150652, 8717435, 11768308, 16906315]; ACADL [PMID 7061426, 7150652, 8717435, 11768308, 16906315]; ACADM [PMID 7061426, 7150652, 8717435, 11768308, 16906315]; ACADVL [PMID 7061426, 7150652, 8717435, 11768308, 16906315]; ACOX1 [PMID 7061426, 7150652, 8717435, 11768308, 16906315]; ACOX3 [PMID 7061426, 7150652, 8717435, 11768308, 16906315]; AK5 [PMID 7061426, 7150652, 8717435, 10215863, 16906315]; CMPK1 [PMID 7061426, 7150652, 8717435, 10462544, 11912132, 16906315]; MPI [PMID 7061426, 7150652, 8717435, 16906315]; NANS [PMID 7061426, 7150652, 8717435, 10749855, 16906315]; NME1 [PMID 7061426, 7150652, 8717435, 16906315]; NME2 [PMID 7061426, 7150652, 8717435, 16906315]; NME3 [PMID 7061426, 7150652, 8717435, 16906315]; NME6 [PMID 7061426, 7150652, 8717435, 16906315]; PGM2 [PMID 7061426, 7150652, 8717435, 16906315]; PMM1 [PMID 7061426, 7150652, 8717435, 16906315]; SLC25A15 [PMID 6372096, 10369256, 11237854, 12538786, 12807890, 12948741 and 1 more]; SLC25A19 [PMID 7061426, 7150652, 8717435, 11226231, 16906315]; SLC25A2 [PMID 6372096, 10369256, 11237854, 12538786, 12807890, 12948741 and 1 more].
OTC controls consumption of D-mannose [PMID 7061426, 7150652, 8717435, 16906315]; carbamoyl phosphate(2-) [PMID 893420, 3782067, 6372096, 11237854, 12538786]; dATP(4-) [PMID 7061426, 7150652, 8717435, 16906315]; ornithine [PMID 6372096, 12538786].
OTC controls production of D-mannose 6-phosphate [PMID 7061426, 7150652, 8717435, 16906315]; L-citrulline [PMID 6372096, 12538786]; dADP(3-) [PMID 7061426, 7150652, 8717435, 16906315].